Reaction: glyoxylate carboxy-lyase (dimerizing; tartronate-semialdehyde-forming)
KEGG reaction R00013

Equation
2 Glyoxylate <=> 2-Hydroxy-3-oxopropanoate + CO2

Compounds
CO2 (C00011, CO2)
Glyoxylate (C00048, C2H2O3)
2-Hydroxy-3-oxopropanoate (C01146, C3H4O4)

Substrate-product pairs
Glyoxylate / 2-Hydroxy-3-oxopropanoate (RC00899)

Pathways
Glyoxylate and dicarboxylate metabolism (map00630)
Metabolic pathways (map01100)

Enzymes
tartronate-semialdehyde synthase (EC 4.1.1.47)

Orthologs
tartronate-semialdehyde synthase (gcl, K01608): E. coli gcl

Cross-references
RHEA: 10139
